Schematic showing the mechanism‐based strategies and relationship between mitochondrial reactive oxygen species (ROS) and biochemical dysfunction
Mechanism‐based antioxidant therapies promise to prevent diabetic complications?. Takeshi Nishikawa, et al. J Diabetes Investig. 2013 Mar 18;4(2):105-107. PMC4019263, F1

Schematic showing the mechanism‐based strategies and relationship between mitochondrial reactive oxygen species (ROS) and biochemical dysfunction. Mitochondrial ROS might be a causal link between hyperglycemia and the four main metabolic dysfunctions: (a) activation of the polyol pathway; (b) activation of the hexosamin pathway; (c) activation of the protein kinase C (PKC) pathway; and (d) advanced glycation end‐products (AGEs) formation. In contrast, activation of the pentosephosphate pathway might also counter metabolic dysfunction. Mitochondria‐ targeted antioxidants or nuclear factor E2‐related factor 2 (Nrf2) activators might ameliorate metabolic dysfunction by inhibition of mitochondrial ROS or activation of transketokase, respectively. TCA, tricarbixylic acid cycle.
